OSBPL5, oxysterol binding protein-like 5 (Macaca mulatta)

Lipid-related gene in the LIPID MAPS Proteome Database (LMP014465). Gene ID 706613.

Alternate names: oxysterol binding protein-like 5;
Map Location: chromosome:14